Fatty acid biosynthesis in Staphylococcus aureus (strain MW2)

Class: Lipid metabolism

Member: Acyl carrier protein, gene acpP (MW1115), UniProt P0A003
  Location: Cytoplasm
  Function: Carrier of the growing fatty acid chain in fatty acid biosynthesis. Is able to confer high methicillin resistance to S.aureus when overproduced (By similarity).
  Evidence for the pathway: by sequence model
Member: Malonyl CoA-acyl carrier protein transacylase, gene fabD (MW1113), UniProt Q7A124, EC 2.3.1.39
  holo-[ACP] + malonyl-CoA = malonyl-[ACP] + CoA [RHEA:41792]
Member: 3-oxoacyl-[acyl-carrier-protein] synthase 2, gene fabF (MW0866), UniProt Q8NXE1, EC 2.3.1.179
  a fatty acyl-[ACP] + malonyl-[ACP] + H(+) = a 3-oxoacyl-[ACP] + holo-[ACP] + CO2 [RHEA:22836]
  (9Z)-hexadecenoyl-[ACP] + malonyl-[ACP] + H(+) = 3-oxo-(11Z)-octadecenoyl-[ACP] + holo-[ACP] + CO2 [RHEA:55040]
  Function: Involved in the type II fatty acid elongation cycle. Catalyzes the elongation of a wide range of acyl-ACP by the addition of two carbons from malonyl-ACP to an acyl acceptor. Can efficiently catalyze the conversion of palmitoleoyl-ACP (cis-hexadec-9-enoyl-ACP) to cis-vaccenoyl-ACP (cis-octadec-11-enoyl-ACP), an essential step in the thermal regulation of fatty acid composition.
  Evidence for the pathway: by similarity
Member: 3-oxoacyl-[acyl-carrier-protein] reductase FabG, gene fabG (MW1114), UniProt P0A0I0, EC 1.1.1.100
  a (3R)-hydroxyacyl-[ACP] + NADP(+) = a 3-oxoacyl-[ACP] + NADPH + H(+) [RHEA:17397]
  Function: Catalyzes the NADPH-dependent reduction of beta-ketoacyl-ACP substrates to beta-hydroxyacyl-ACP products, the first reductive step in the elongation cycle of fatty acid biosynthesis.
Member: Beta-ketoacyl-[acyl-carrier-protein] synthase III, gene fabH (MW0865), UniProt Q8NXE2, EC 2.3.1.180
  malonyl-[ACP] + acetyl-CoA + H(+) = 3-oxobutanoyl-[ACP] + CO2 + CoA [RHEA:12080]
  Location: Cytoplasm
  Evidence for the pathway: by sequence model
